UDP- N -acetylmuramoyl-pentapeptide biosynthesis I ( meso -DAP-containing) (PWY-6387)

Organism: Pseudomonas aeruginosa PAO1
Source: PAMDB

Proteins:
UDP-N-acetylmuramate:L-alanyl-gamma-D-glutamyl-meso-diaminopimelate ligase (mpl, PA4020); Glutamate racemase (murI, PA4662); UDP-N-acetylglucosamine 1-carboxyvinyltransferase (murA, PA4450); D-alanine--D-alanine ligase B (ddlB, PA4410); UDP-N-acetylmuramoyl-tripeptide--D-alanyl-D-alanine ligase (murF, PA4416); UDP-N-acetylmuramoylalanine--D-glutamate ligase (murD, PA4414); D-alanine--D-alanine ligase A (ddlA, PA4201); UDP-N-acetylmuramate--L-alanine ligase (murC, PA4411); UDP-N-acetylmuramoyl-L-alanyl-D-glutamate--2,6-diaminopimelate ligase (murE, PA4417)

Metabolites:
Hydrogen ion; ADP; ATP; NADPH; NADP+; phosphate; D-Alanine; L-Alanine; phosphoenolpyruvate; L-glutamate; D-glutamate; UDP-N-acetyl-α-D-glucosamine; Meso-2,6-Diaminoheptanedioate; UDP-N-acetyl-α-D-muramate; UDP-N-acetyl-α-D-muramoyl-L-alanine; UDP-N-acetyl-α-D-glucosamine-enolpyruvate; UDP-N-acetyl-α-D-muramoyl-L-alanyl-D-glutamate; UDP-N-Acetylmuramoyl-L-alanyl-D-glutamyl-meso-2,6-diaminoheptanedioate; UDP-N-acetyl-α-D-muramoyl-L-alanyl-γ-D-glutamyl-meso-2,6-diaminopimeloyl-D-alanyl-D-alanine